Dactinomycin (cpd04147) in ModelSEED biochemistry

formula C62H86N12O16, charge 0, mass 1254.0; SMILES Cc1c2oc3c(C)ccc(C(=O)N[C@@H]4C(=O)N[C@H](C(C)C)C(=O)N5CCC[C@H]5C(=O)N(C)CC(=O)N(C)[C@@H](C(C)C)C(=O)O[C@@H]4C)c3nc-2c(C(=O)N[C@@H]2C(=O)N[C@H](C(C)C)C(=O)N3CCC[C@H]3C(=O)N(C)CC(=O)N(C)[C@@H](C(C)C)C(=O)O[C@@H]2C)c(N)c1=O; InChIKey RJURFGZVJUQBHK-IIXSONLDSA-N

Synonyms: Actinomycin D; Cosmegen; actinomycin C1; actinomycin D; actinomycin IV

KEGG C06770; MetaCyc ACTINOMYCIN-D

Formed in:
- 3 O2 + 4 3-hydroxy-4-methyl-anthranilate pentapeptide lactone => 6 H2O + 2 Dactinomycin (rxn41441)
Consumed in:
- H2O + Dactinomycin <=> H+ + Actinomycinic monolactone (rxn43063, EC 3.1.1.39)